# malonyl-S-ACP:biotin-protein carboxyltransferase subunit MadC
KEGG ortholog K20510
Symbol: madC
EC: 2.1.3.10

## Functional classification
- KEGG Orthology (KO) > Brite Hierarchies > Protein families: signaling and cellular processes > Transporters
- Enzymes > 2. Transferases > 2.1  Transferring one-carbon groups > 2.1.3  Carboxy- and carbamoyltransferases > 2.1.3.10  malonyl-S-ACP:biotin-protein carboxyltransferase
- Transporters > Other transporters > Primary active transporters

## Cross-references
- TC: 3.B.1.1.4

## References
- Berg M et al. Sequence of a gene cluster from Malonomonas rubra encoding components of the malonate decarboxylase Na+ pump and evidence for their function. Eur J Biochem 245:103-15 (1997) PMID:9128730
